CTNNB1 S33 mutants aren't phosphorylated

Organism: Homo sapiens
Source: Reactome R-HSA-5358747

Part of: Signaling by CTNNB1 phospho-site mutants

S33 mutations of beta-catenin interfere with GSK3 phosphorylation and result in stabilization and nuclear localization of the protein and enhanced WNT signaling (Groen et al, 2008; Nhieu et al, 1999; Clements et al, 2002; reviewed in Polakis, 2000). S33 mutations have been identified in cancers of the central nervous system, liver, endometrium and stomach, among others (reviewed in Polakis, 2000).
PMID: 12067995, 10921899, 18757411, 10487827

Steps:

(1) CTNNB1 S33 mutants aren't phosphorylated by GSK3beta
S33 mutations of beta-catenin interfere with GSK3 phosphorylation and result in stabilization and nuclear localization of the protein and enhanced WNT signaling (Groen et al, 2008; Nhieu et al, 1999; Clements et al, 2002; reviewed in Polakis, 2000). S33 mutations have been identified in cancers of the central nervous system, liver, endometrium and stomach, among others (reviewed in Polakis, 2000).
Failed reaction: it does not take place, and no products form. Normal inputs: pS37,T41,S45-CTNNB1 S33 mutants:Axin:GSK3:CK1alpha:APC:PP2A:AMER1 complex + ATP
Compartment: cytosol
Where:
  pS37,T41,S45-CTNNB1 S33 mutants:Axin:GSK3:CK1alpha:APC:PP2A:AMER1 complex = complex of AXIN:GSK3:CK1alpha:ub-APC:PP2A:AMER1 complex, pS37,T41,S45-CTNNB1 S33 mutants
  AXIN:GSK3:CK1alpha:ub-APC:PP2A:AMER1 complex = complex of GSK3B, PP2A, AXIN1, K63polyUb-APC, AMER1, CSNK1A1
  PP2A = complex of PP2A regulatory subunit B56, PP2A-catalytic subunit C, PP2A-subunit A
  PP2A regulatory subunit B56 = any of PPP2R5A, PPP2R5B, PPP2R5D, PPP2R5C, PPP2R5E
  PP2A-catalytic subunit C = any of PPP2CA, PPP2CB
  PP2A-subunit A = any of PPP2R1A, PPP2R1B
  K63polyUb-APC: with ubiquitinylated lysine
  pS37,T41,S45-CTNNB1 S33 mutants = any of pS37,T41,S45-CTNNB1 S33A, pS37,T41,S45-CTNNB1 S33C, pS37,T41,S45-CTNNB1 S33F, pS37,T41,S45-CTNNB1 S33P, pS37,T41,S45-CTNNB1 S33T, pS37,T41,S45-CTNNB1 S33Y
  pS37,T41,S45-CTNNB1 S33A: with O-phospho-L-serine at 45, O-phospho-L-threonine at 41, O-phospho-L-serine at 37
  pS37,T41,S45-CTNNB1 S33C: with O-phospho-L-serine at 45, O-phospho-L-threonine at 41, O-phospho-L-serine at 37
  pS37,T41,S45-CTNNB1 S33F: with O-phospho-L-serine at 45, O-phospho-L-threonine at 41, O-phospho-L-serine at 37
  pS37,T41,S45-CTNNB1 S33P: with O-phospho-L-serine at 45, O-phospho-L-threonine at 41, O-phospho-L-serine at 37
  pS37,T41,S45-CTNNB1 S33T: with O-phospho-L-serine at 45, O-phospho-L-threonine at 41, O-phospho-L-serine at 37
  pS37,T41,S45-CTNNB1 S33Y: with O-phospho-L-serine at 45, O-phospho-L-threonine at 41, O-phospho-L-serine at 37
PMID: 12067995, 10921899, 18757411, 10487827

Genes (15): AMER1, APC, AXIN1, CSNK1A1, CTNNB1, GSK3B, PPP2CA, PPP2CB, PPP2R1A, PPP2R1B, PPP2R5A, PPP2R5B, PPP2R5C, PPP2R5D, PPP2R5E